Possible Homo sapiens genes, matched automatically to the figure's text: CYP17A1, CYP11B1

Caption: Steroid synthesis pathway. Metyrapone acts by blocking the conversion of 11-deoxycortisol to cortisol by P450c11 (11β hydroxylase).
Paper: Metyrapone in treatment-resistant depression. Paul David Sigalas, et al. Ther Adv Psychopharmacol. 2012 Aug;2(4):139-149. PMC3736936, F1
Pathway figure: Steroid synthesis pathway
